Automatic matches of the figure's words to Homo sapiens gene names (unchecked): MAPK1, MAPK3, SOD2, SNAI1, MMP1

Caption: Sod2 is activated by a variety of stimuli leading to an increase in the steady-state production of H2O2. H2O2 activates the Snail-ERK1/2-MMP1 signaling pathway resulting in TSCC metastasis.
Paper: Manganese superoxide dismutase induces migration and invasion of tongue squamous cell carcinoma via H2O2-dependent Snail signaling. Zhonghua Liu, et al. Free Radic Biol Med. ;53(1):44-50. PMC3377784, F6
Pathway figure: Manganese superoxide dismutase induces migration and invasion of tongue squamous cell carcinoma via H2O2-dependent Snail signaling
